Mycoplasma genitalium G37: enzymatic reactions outside pathways, no EC number (part 2 of 4)

Source: MgenCyc

Reactions (part 2 of 4):
- water [c] + L-methionyl-L-methionine [c] => 2 L-Methionine [c] (NTerminalMethionineClevage)
   enzyme: N-terminal methionine cleavage, encoded by methionine aminopeptidase, type I (MG_172); located in c
- L-alanyl-AMP [c] + water [c] => L-alanine [c] + AMP [c] (PeptidylTRNAHs_ALA)
   enzyme: Peptidyl-tRNA hydrolysis (ALA), encoded by peptidyl-tRNA hydrolase (MG_083); located in c
- L-Arginyl-AMP [c] + water [c] => AMP [c] + L-Arginine [c] + hydrogen ion [c] (PeptidylTRNAHs_ARG)
   enzyme: Peptidyl-tRNA hydrolysis (ARG), encoded by peptidyl-tRNA hydrolase (MG_083); located in c
- L-Asparagyl-AMP [c] + water [c] => AMP [c] + L-Asparagine [c] (PeptidylTRNAHs_ASN)
   enzyme: Peptidyl-tRNA hydrolysis (ASN), encoded by peptidyl-tRNA hydrolase (MG_083); located in c
- L-Aspartyl-AMP [c] + water [c] => AMP [c] + L-Aspartate [c] (PeptidylTRNAHs_ASP)
   enzyme: Peptidyl-tRNA hydrolysis (ASP), encoded by peptidyl-tRNA hydrolase (MG_083); located in c
- L-Cysteinyl-AMP [c] + water [c] => AMP [c] + L-Cysteine [c] (PeptidylTRNAHs_CYS)
   enzyme: Peptidyl-tRNA hydrolysis (CYS), encoded by peptidyl-tRNA hydrolase (MG_083); located in c
- N-Formyl-L-methionine-AMP [c] + water [c] => AMP [c] + N-Formyl-L-methionine [c] (PeptidylTRNAHs_FMET)
   enzyme: Peptidyl-tRNA hydrolysis (MET), encoded by peptidyl-tRNA hydrolase (MG_083); located in c
- L-glutaminyl-AMP [c] + water [c] => AMP [c] + L-glutamine [c] (PeptidylTRNAHs_GLN)
   enzyme: Peptidyl-tRNA hydrolysis (GLN), encoded by peptidyl-tRNA hydrolase (MG_083); located in c
- L-Glutamatyl-AMP [c] + water [c] => AMP [c] + L-Glutamate [c] + hydrogen ion [c] (PeptidylTRNAHs_GLU)
   enzyme: Peptidyl-tRNA hydrolysis (GLU), encoded by peptidyl-tRNA hydrolase (MG_083); located in c
- glycyl-AMP [c] + water [c] => AMP [c] + glycine [c] (PeptidylTRNAHs_GLY)
   enzyme: Peptidyl-tRNA hydrolysis (GLY), encoded by peptidyl-tRNA hydrolase (MG_083); located in c
- L-Histidyl-AMP [c] + water [c] => AMP [c] + L-Histidine [c] (PeptidylTRNAHs_HIS)
   enzyme: Peptidyl-tRNA hydrolysis (HIS), encoded by peptidyl-tRNA hydrolase (MG_083); located in c
- L-Isoleucyl-AMP [c] + water [c] => AMP [c] + L-Isoleucine [c] (PeptidylTRNAHs_ILE)
   enzyme: Peptidyl-tRNA hydrolysis (ILE), encoded by peptidyl-tRNA hydrolase (MG_083); located in c
- L-Leucyl-AMP [c] + water [c] => AMP [c] + L-Leucine [c] (PeptidylTRNAHs_LEU)
   enzyme: Peptidyl-tRNA hydrolysis (LEU), encoded by peptidyl-tRNA hydrolase (MG_083); located in c
- L-Lysyl-AMP [c] + water [c] => AMP [c] + L-Lysine [c] (PeptidylTRNAHs_LYS)
   enzyme: Peptidyl-tRNA hydrolysis (LYS), encoded by peptidyl-tRNA hydrolase (MG_083); located in c
- L-Methionyl-AMP [c] + water [c] => AMP [c] + L-Methionine [c] (PeptidylTRNAHs_MET)
   enzyme: Peptidyl-tRNA hydrolysis (MET), encoded by peptidyl-tRNA hydrolase (MG_083); located in c
- L-phenylalanyl-AMP [c] + water [c] => AMP [c] + L-phenylalanine [c] (PeptidylTRNAHs_PHE)
   enzyme: Peptidyl-tRNA hydrolysis (PHE), encoded by peptidyl-tRNA hydrolase (MG_083); located in c
- L-Prolyl-AMP [c] + water [c] => AMP [c] + L-Proline [c] (PeptidylTRNAHs_PRO)
   enzyme: Peptidyl-tRNA hydrolysis (PRO), encoded by peptidyl-tRNA hydrolase (MG_083); located in c
- L-Seryl-AMP [c] + water [c] => AMP [c] + L-Serine [c] (PeptidylTRNAHs_SER)
   enzyme: Peptidyl-tRNA hydrolysis (SER), encoded by peptidyl-tRNA hydrolase (MG_083); located in c
- L-Threonyl-AMP [c] + water [c] => AMP [c] + L-Threonine [c] (PeptidylTRNAHs_THR)
   enzyme: Peptidyl-tRNA hydrolysis (THR), encoded by peptidyl-tRNA hydrolase (MG_083); located in c
- L-tryptophanyl-AMP [c] + water [c] => AMP [c] + L-tryptophan [c] (PeptidylTRNAHs_TRP)
   enzyme: Peptidyl-tRNA hydrolysis (TRP), encoded by peptidyl-tRNA hydrolase (MG_083); located in c
- L-tyrosyl-AMP [c] + water [c] => AMP [c] + L-tyrosine [c] (PeptidylTRNAHs_TYR)
   enzyme: Peptidyl-tRNA hydrolysis (TYR), encoded by peptidyl-tRNA hydrolase (MG_083); located in c
- L-Valyl-AMP [c] + water [c] => AMP [c] + L-Valine [c] (PeptidylTRNAHs_VAL)
   enzyme: Peptidyl-tRNA hydrolysis (VAL), encoded by peptidyl-tRNA hydrolase (MG_083); located in c
- L-alanyl-L-alanine [c] + ATP [c] + 2 water [c] => ADP [c] + 2 L-alanine [c] + hydrogen ion [c] + phosphate [c] (ProteinDegradation_FtsH_ALA)
   enzyme: Protein degradation (ALA), encoded by ATP-dependent metalloprotease FtsH (MG_457); located in m
- L-arginyl-L-arginine [c] + ATP [c] + 2 water [c] => ADP [c] + 2 L-Arginine [c] + hydrogen ion [c] + phosphate [c] (ProteinDegradation_FtsH_ARG)
   enzyme: Protein degradation (ARG), encoded by ATP-dependent metalloprotease FtsH (MG_457); located in m
- L-asparaginyl-L-asparagine [c] + ATP [c] + 2 water [c] => ADP [c] + 2 L-Asparagine [c] + hydrogen ion [c] + phosphate [c] (ProteinDegradation_FtsH_ASN)
   enzyme: Protein degradation (ASN), encoded by ATP-dependent metalloprotease FtsH (MG_457); located in m
- L-aspartyl-L-aspartic Acid [c] + ATP [c] + 2 water [c] => ADP [c] + 2 L-Aspartate [c] + hydrogen ion [c] + phosphate [c] (ProteinDegradation_FtsH_ASP)
   enzyme: Protein degradation (ASP), encoded by ATP-dependent metalloprotease FtsH (MG_457); located in m
- ATP [c] + L-cysteinyl-L-cysteine [c] + 2 water [c] => ADP [c] + 2 L-Cysteine [c] + hydrogen ion [c] + phosphate [c] (ProteinDegradation_FtsH_CYS)
   enzyme: Protein degradation (CYS), encoded by ATP-dependent metalloprotease FtsH (MG_457); located in m
- ATP [c] + L-glutaminyl-L-glutamine [c] + 2 water [c] => ADP [c] + 2 L-glutamine [c] + hydrogen ion [c] + phosphate [c] (ProteinDegradation_FtsH_GLN)
   enzyme: Protein degradation (GLN), encoded by ATP-dependent metalloprotease FtsH (MG_457); located in m
- ATP [c] + L-glutamyl-L-glutamic acid [c] + 2 water [c] => ADP [c] + 2 L-Glutamate [c] + hydrogen ion [c] + phosphate [c] (ProteinDegradation_FtsH_GLU)
   enzyme: Protein degradation (GLU), encoded by ATP-dependent metalloprotease FtsH (MG_457); located in m
- ATP [c] + L-glycyl-L-glycine [c] + 2 water [c] => ADP [c] + 2 glycine [c] + hydrogen ion [c] + phosphate [c] (ProteinDegradation_FtsH_GLY)
   enzyme: Protein degradation (GLY), encoded by ATP-dependent metalloprotease FtsH (MG_457); located in m
- ATP [c] + 2 water [c] + L-histidyl-L-histidine [c] => ADP [c] + hydrogen ion [c] + 2 L-Histidine [c] + phosphate [c] (ProteinDegradation_FtsH_HIS)
   enzyme: Protein degradation (HIS), encoded by ATP-dependent metalloprotease FtsH (MG_457); located in m
- ATP [c] + 2 water [c] + L-isoleucyl-L-isoleucine [c] => ADP [c] + hydrogen ion [c] + 2 L-Isoleucine [c] + phosphate [c] (ProteinDegradation_FtsH_ILE)
   enzyme: Protein degradation (ILE), encoded by ATP-dependent metalloprotease FtsH (MG_457); located in m
- ATP [c] + 2 water [c] + L-leucyl-L-leucine [c] => ADP [c] + hydrogen ion [c] + 2 L-Leucine [c] + phosphate [c] (ProteinDegradation_FtsH_LEU)
   enzyme: Protein degradation (LEU), encoded by ATP-dependent metalloprotease FtsH (MG_457); located in m
- ATP [c] + 2 water [c] + L-lysyl-L-lysine [c] => ADP [c] + hydrogen ion [c] + 2 L-Lysine [c] + phosphate [c] (ProteinDegradation_FtsH_LYS)
   enzyme: Protein degradation (LYS), encoded by ATP-dependent metalloprotease FtsH (MG_457); located in m
- ATP [c] + 2 water [c] + L-methionyl-L-methionine [c] => ADP [c] + hydrogen ion [c] + 2 L-Methionine [c] + phosphate [c] (ProteinDegradation_FtsH_MET)
   enzyme: Protein degradation (MET), encoded by ATP-dependent metalloprotease FtsH (MG_457); located in m
- ATP [c] + 2 water [c] + L-phenylalanyl-L-phenylalanine [c] => ADP [c] + hydrogen ion [c] + 2 L-phenylalanine [c] + phosphate [c] (ProteinDegradation_FtsH_PHE)
   enzyme: Protein degradation (PHE), encoded by ATP-dependent metalloprotease FtsH (MG_457); located in m
- ATP [c] + 2 water [c] + L-prolyl-L-proline [c] => ADP [c] + hydrogen ion [c] + phosphate [c] + 2 L-Proline [c] (ProteinDegradation_FtsH_PRO)
   enzyme: Protein degradation (PRO), encoded by ATP-dependent metalloprotease FtsH (MG_457); located in m
- ATP [c] + 2 water [c] + L-seryl-L-serine [c] => ADP [c] + hydrogen ion [c] + phosphate [c] + 2 L-Serine [c] (ProteinDegradation_FtsH_SER)
   enzyme: Protein degradation (SER), encoded by ATP-dependent metalloprotease FtsH (MG_457); located in m
- ATP [c] + 2 water [c] + L-threonyl-L-threonine [c] => ADP [c] + hydrogen ion [c] + phosphate [c] + 2 L-Threonine [c] (ProteinDegradation_FtsH_THR)
   enzyme: Protein degradation (THR), encoded by ATP-dependent metalloprotease FtsH (MG_457); located in m
- ATP [c] + 2 water [c] + L-trytophanyl-L-trytophan [c] => ADP [c] + hydrogen ion [c] + phosphate [c] + 2 L-tryptophan [c] (ProteinDegradation_FtsH_TRP)
   enzyme: Protein degradation (TRP), encoded by ATP-dependent metalloprotease FtsH (MG_457); located in m
- ATP [c] + 2 water [c] + L-tyrosyl-L-tyrosine [c] => ADP [c] + hydrogen ion [c] + phosphate [c] + 2 L-tyrosine [c] (ProteinDegradation_FtsH_TYR)
   enzyme: Protein degradation (TYR), encoded by ATP-dependent metalloprotease FtsH (MG_457); located in m
- ATP [c] + 2 water [c] + L-valyl-L-valine [c] => ADP [c] + hydrogen ion [c] + phosphate [c] + 2 L-Valine [c] (ProteinDegradation_FtsH_VAL)
   enzyme: Protein degradation (VAL), encoded by ATP-dependent metalloprotease FtsH (MG_457); located in m
- L-alanyl-L-alanine [c] + ATP [c] + 2 water [c] => ADP [c] + 2 L-alanine [c] + hydrogen ion [c] + phosphate [c] (ProteinDegradation_Lon_ALA)
   enzyme: Protein degradation (ALA), encoded by ATP-dependent protease La (MG_239); located in c
- L-arginyl-L-arginine [c] + ATP [c] + 2 water [c] => ADP [c] + 2 L-Arginine [c] + hydrogen ion [c] + phosphate [c] (ProteinDegradation_Lon_ARG)
   enzyme: Protein degradation (ARG), encoded by ATP-dependent protease La (MG_239); located in c
- L-asparaginyl-L-asparagine [c] + ATP [c] + 2 water [c] => ADP [c] + 2 L-Asparagine [c] + hydrogen ion [c] + phosphate [c] (ProteinDegradation_Lon_ASN)
   enzyme: Protein degradation (ASN), encoded by ATP-dependent protease La (MG_239); located in c
- L-aspartyl-L-aspartic Acid [c] + ATP [c] + 2 water [c] => ADP [c] + 2 L-Aspartate [c] + hydrogen ion [c] + phosphate [c] (ProteinDegradation_Lon_ASP)
   enzyme: Protein degradation (ASP), encoded by ATP-dependent protease La (MG_239); located in c
- ATP [c] + L-cysteinyl-L-cysteine [c] + 2 water [c] => ADP [c] + 2 L-Cysteine [c] + hydrogen ion [c] + phosphate [c] (ProteinDegradation_Lon_CYS)
   enzyme: Protein degradation (CYS), encoded by ATP-dependent protease La (MG_239); located in c
- ATP [c] + L-glutaminyl-L-glutamine [c] + 2 water [c] => ADP [c] + 2 L-glutamine [c] + hydrogen ion [c] + phosphate [c] (ProteinDegradation_Lon_GLN)
   enzyme: Protein degradation (GLN), encoded by ATP-dependent protease La (MG_239); located in c
- ATP [c] + L-glutamyl-L-glutamic acid [c] + 2 water [c] => ADP [c] + 2 L-Glutamate [c] + hydrogen ion [c] + phosphate [c] (ProteinDegradation_Lon_GLU)
   enzyme: Protein degradation (GLU), encoded by ATP-dependent protease La (MG_239); located in c
- ATP [c] + L-glycyl-L-glycine [c] + 2 water [c] => ADP [c] + 2 glycine [c] + hydrogen ion [c] + phosphate [c] (ProteinDegradation_Lon_GLY)
   enzyme: Protein degradation (GLY), encoded by ATP-dependent protease La (MG_239); located in c
- ATP [c] + 2 water [c] + L-histidyl-L-histidine [c] => ADP [c] + hydrogen ion [c] + 2 L-Histidine [c] + phosphate [c] (ProteinDegradation_Lon_HIS)
   enzyme: Protein degradation (HIS), encoded by ATP-dependent protease La (MG_239); located in c
- ATP [c] + 2 water [c] + L-isoleucyl-L-isoleucine [c] => ADP [c] + hydrogen ion [c] + 2 L-Isoleucine [c] + phosphate [c] (ProteinDegradation_Lon_ILE)
   enzyme: Protein degradation (ILE), encoded by ATP-dependent protease La (MG_239); located in c
- ATP [c] + 2 water [c] + L-leucyl-L-leucine [c] => ADP [c] + hydrogen ion [c] + 2 L-Leucine [c] + phosphate [c] (ProteinDegradation_Lon_LEU)
   enzyme: Protein degradation (LEU), encoded by ATP-dependent protease La (MG_239); located in c
- ATP [c] + 2 water [c] + L-lysyl-L-lysine [c] => ADP [c] + hydrogen ion [c] + 2 L-Lysine [c] + phosphate [c] (ProteinDegradation_Lon_LYS)
   enzyme: Protein degradation (LYS), encoded by ATP-dependent protease La (MG_239); located in c
- ATP [c] + 2 water [c] + L-methionyl-L-methionine [c] => ADP [c] + hydrogen ion [c] + 2 L-Methionine [c] + phosphate [c] (ProteinDegradation_Lon_MET)
   enzyme: Protein degradation (MET), encoded by ATP-dependent protease La (MG_239); located in c
- ATP [c] + 2 water [c] + L-phenylalanyl-L-phenylalanine [c] => ADP [c] + hydrogen ion [c] + 2 L-phenylalanine [c] + phosphate [c] (ProteinDegradation_Lon_PHE)
   enzyme: Protein degradation (PHE), encoded by ATP-dependent protease La (MG_239); located in c
- ATP [c] + 2 water [c] + L-prolyl-L-proline [c] => ADP [c] + hydrogen ion [c] + phosphate [c] + 2 L-Proline [c] (ProteinDegradation_Lon_PRO)
   enzyme: Protein degradation (PRO), encoded by ATP-dependent protease La (MG_239); located in c
- ATP [c] + 2 water [c] + L-seryl-L-serine [c] => ADP [c] + hydrogen ion [c] + phosphate [c] + 2 L-Serine [c] (ProteinDegradation_Lon_SER)
   enzyme: Protein degradation (SER), encoded by ATP-dependent protease La (MG_239); located in c
- ATP [c] + 2 water [c] + L-threonyl-L-threonine [c] => ADP [c] + hydrogen ion [c] + phosphate [c] + 2 L-Threonine [c] (ProteinDegradation_Lon_THR)
   enzyme: Protein degradation (THR), encoded by ATP-dependent protease La (MG_239); located in c
- ATP [c] + 2 water [c] + L-trytophanyl-L-trytophan [c] => ADP [c] + hydrogen ion [c] + phosphate [c] + 2 L-tryptophan [c] (ProteinDegradation_Lon_TRP)
   enzyme: Protein degradation (TRP), encoded by ATP-dependent protease La (MG_239); located in c
- ATP [c] + 2 water [c] + L-tyrosyl-L-tyrosine [c] => ADP [c] + hydrogen ion [c] + phosphate [c] + 2 L-tyrosine [c] (ProteinDegradation_Lon_TYR)
   enzyme: Protein degradation (TYR), encoded by ATP-dependent protease La (MG_239); located in c
- ATP [c] + 2 water [c] + L-valyl-L-valine [c] => ADP [c] + hydrogen ion [c] + phosphate [c] + 2 L-Valine [c] (ProteinDegradation_Lon_VAL)
   enzyme: Protein degradation (VAL), encoded by ATP-dependent protease La (MG_239); located in c
- 2 L-alanine [c] => L-alanyl-L-alanine [c] + water [c] (ProteinPolymerization_ALA)
   enzyme: Protein polymerization (Ala), encoded by 16S ribosomal rRNA (MGrrnA16S) + ribosomal protein S2 (MG_070) + ribosomal protein S12 (MG_087) + ribosomal protein S7 (MG_088) + ribosomal protein S6 (MG_090) + ribosomal protein S18 (MG_092) + ribosomal protein S10 (MG_150) + ribosomal protein S19 (MG_155) + ribosomal protein S3 (MG_157) + ribosomal protein S17 (MG_160) + ribosomal protein S14 (MG_164) + ribosomal protein S8 (MG_165) + ribosomal protein S5 (MG_168) + ribosomal protein S13 (MG_175) + MG_176 + ribosomal protein S4 (MG_311) + ribosomal protein S9 (MG_417) + ribosomal protein S15 (MG_424) + ribosomal protein S16 (MG_446) + 30S ribosomal protein S21 (MG_481) + ribosomal protein S20 (MG_522) + 23S ribosomal rRNA (MGrrnA23S) + 5S ribosomal rRNA (MGrrnA5S) + ribosomal protein L11 (MG_081) + ribosomal protein L1 (MG_082) + ribosomal protein L9 (MG_093) + ribosomal protein L3 (MG_151) + ribosomal protein L4/L1 family (MG_152) + ribosomal protein L23 (MG_153) + ribosomal protein L2 (MG_154) + ribosomal protein L22 (MG_156) + ribosomal protein L16 (MG_158) + ribosomal protein L29 (MG_159) + ribosomal protein L14 (MG_161) + ribosomal protein L24 (MG_162) + ribosomal protein L5 (MG_163) + ribosomal protein L6 (MG_166) + ribosomal protein L18 (MG_167) + ribosomal protein L15 (MG_169) + ribosomal protein L36 (MG_174) + ribosomal protein L17 (MG_178) + ribosomal protein L35 (MG_197) + ribosomal protein L20 (MG_198) + ribosomal protein L21 (MG_232) + ribosomal protein L27 (MG_234) + ribosomal protein L31 (MG_257) + ribosomal protein L33 (MG_325) + ribosomal protein L10 (MG_361) + ribosomal protein L7/L12 (MG_362) + ribosomal protein L32 (MG_363) + ribosomal protein L13 (MG_418) + ribosomal protein L28 (MG_426) + ribosomal protein L19 (MG_444) + ribosomal protein L34 (MG_466) + ribosomal protein L33 type 2 (MG_473); located in c
- 2 L-Arginine [c] => L-arginyl-L-arginine [c] + water [c] (ProteinPolymerization_ARG)
   enzyme: Protein polymerization (Arg), encoded by 16S ribosomal rRNA (MGrrnA16S) + ribosomal protein S2 (MG_070) + ribosomal protein S12 (MG_087) + ribosomal protein S7 (MG_088) + ribosomal protein S6 (MG_090) + ribosomal protein S18 (MG_092) + ribosomal protein S10 (MG_150) + ribosomal protein S19 (MG_155) + ribosomal protein S3 (MG_157) + ribosomal protein S17 (MG_160) + ribosomal protein S14 (MG_164) + ribosomal protein S8 (MG_165) + ribosomal protein S5 (MG_168) + ribosomal protein S13 (MG_175) + MG_176 + ribosomal protein S4 (MG_311) + ribosomal protein S9 (MG_417) + ribosomal protein S15 (MG_424) + ribosomal protein S16 (MG_446) + 30S ribosomal protein S21 (MG_481) + ribosomal protein S20 (MG_522) + 23S ribosomal rRNA (MGrrnA23S) + 5S ribosomal rRNA (MGrrnA5S) + ribosomal protein L11 (MG_081) + ribosomal protein L1 (MG_082) + ribosomal protein L9 (MG_093) + ribosomal protein L3 (MG_151) + ribosomal protein L4/L1 family (MG_152) + ribosomal protein L23 (MG_153) + ribosomal protein L2 (MG_154) + ribosomal protein L22 (MG_156) + ribosomal protein L16 (MG_158) + ribosomal protein L29 (MG_159) + ribosomal protein L14 (MG_161) + ribosomal protein L24 (MG_162) + ribosomal protein L5 (MG_163) + ribosomal protein L6 (MG_166) + ribosomal protein L18 (MG_167) + ribosomal protein L15 (MG_169) + ribosomal protein L36 (MG_174) + ribosomal protein L17 (MG_178) + ribosomal protein L35 (MG_197) + ribosomal protein L20 (MG_198) + ribosomal protein L21 (MG_232) + ribosomal protein L27 (MG_234) + ribosomal protein L31 (MG_257) + ribosomal protein L33 (MG_325) + ribosomal protein L10 (MG_361) + ribosomal protein L7/L12 (MG_362) + ribosomal protein L32 (MG_363) + ribosomal protein L13 (MG_418) + ribosomal protein L28 (MG_426) + ribosomal protein L19 (MG_444) + ribosomal protein L34 (MG_466) + ribosomal protein L33 type 2 (MG_473); located in c
- 2 L-Asparagine [c] => L-asparaginyl-L-asparagine [c] + water [c] (ProteinPolymerization_ASN)
   enzyme: Protein polymerization (Asn), encoded by 16S ribosomal rRNA (MGrrnA16S) + ribosomal protein S2 (MG_070) + ribosomal protein S12 (MG_087) + ribosomal protein S7 (MG_088) + ribosomal protein S6 (MG_090) + ribosomal protein S18 (MG_092) + ribosomal protein S10 (MG_150) + ribosomal protein S19 (MG_155) + ribosomal protein S3 (MG_157) + ribosomal protein S17 (MG_160) + ribosomal protein S14 (MG_164) + ribosomal protein S8 (MG_165) + ribosomal protein S5 (MG_168) + ribosomal protein S13 (MG_175) + MG_176 + ribosomal protein S4 (MG_311) + ribosomal protein S9 (MG_417) + ribosomal protein S15 (MG_424) + ribosomal protein S16 (MG_446) + 30S ribosomal protein S21 (MG_481) + ribosomal protein S20 (MG_522) + 23S ribosomal rRNA (MGrrnA23S) + 5S ribosomal rRNA (MGrrnA5S) + ribosomal protein L11 (MG_081) + ribosomal protein L1 (MG_082) + ribosomal protein L9 (MG_093) + ribosomal protein L3 (MG_151) + ribosomal protein L4/L1 family (MG_152) + ribosomal protein L23 (MG_153) + ribosomal protein L2 (MG_154) + ribosomal protein L22 (MG_156) + ribosomal protein L16 (MG_158) + ribosomal protein L29 (MG_159) + ribosomal protein L14 (MG_161) + ribosomal protein L24 (MG_162) + ribosomal protein L5 (MG_163) + ribosomal protein L6 (MG_166) + ribosomal protein L18 (MG_167) + ribosomal protein L15 (MG_169) + ribosomal protein L36 (MG_174) + ribosomal protein L17 (MG_178) + ribosomal protein L35 (MG_197) + ribosomal protein L20 (MG_198) + ribosomal protein L21 (MG_232) + ribosomal protein L27 (MG_234) + ribosomal protein L31 (MG_257) + ribosomal protein L33 (MG_325) + ribosomal protein L10 (MG_361) + ribosomal protein L7/L12 (MG_362) + ribosomal protein L32 (MG_363) + ribosomal protein L13 (MG_418) + ribosomal protein L28 (MG_426) + ribosomal protein L19 (MG_444) + ribosomal protein L34 (MG_466) + ribosomal protein L33 type 2 (MG_473); located in c
- 2 L-Aspartate [c] => L-aspartyl-L-aspartic Acid [c] + water [c] (ProteinPolymerization_ASP)
   enzyme: Protein polymerization (Asp), encoded by 16S ribosomal rRNA (MGrrnA16S) + ribosomal protein S2 (MG_070) + ribosomal protein S12 (MG_087) + ribosomal protein S7 (MG_088) + ribosomal protein S6 (MG_090) + ribosomal protein S18 (MG_092) + ribosomal protein S10 (MG_150) + ribosomal protein S19 (MG_155) + ribosomal protein S3 (MG_157) + ribosomal protein S17 (MG_160) + ribosomal protein S14 (MG_164) + ribosomal protein S8 (MG_165) + ribosomal protein S5 (MG_168) + ribosomal protein S13 (MG_175) + MG_176 + ribosomal protein S4 (MG_311) + ribosomal protein S9 (MG_417) + ribosomal protein S15 (MG_424) + ribosomal protein S16 (MG_446) + 30S ribosomal protein S21 (MG_481) + ribosomal protein S20 (MG_522) + 23S ribosomal rRNA (MGrrnA23S) + 5S ribosomal rRNA (MGrrnA5S) + ribosomal protein L11 (MG_081) + ribosomal protein L1 (MG_082) + ribosomal protein L9 (MG_093) + ribosomal protein L3 (MG_151) + ribosomal protein L4/L1 family (MG_152) + ribosomal protein L23 (MG_153) + ribosomal protein L2 (MG_154) + ribosomal protein L22 (MG_156) + ribosomal protein L16 (MG_158) + ribosomal protein L29 (MG_159) + ribosomal protein L14 (MG_161) + ribosomal protein L24 (MG_162) + ribosomal protein L5 (MG_163) + ribosomal protein L6 (MG_166) + ribosomal protein L18 (MG_167) + ribosomal protein L15 (MG_169) + ribosomal protein L36 (MG_174) + ribosomal protein L17 (MG_178) + ribosomal protein L35 (MG_197) + ribosomal protein L20 (MG_198) + ribosomal protein L21 (MG_232) + ribosomal protein L27 (MG_234) + ribosomal protein L31 (MG_257) + ribosomal protein L33 (MG_325) + ribosomal protein L10 (MG_361) + ribosomal protein L7/L12 (MG_362) + ribosomal protein L32 (MG_363) + ribosomal protein L13 (MG_418) + ribosomal protein L28 (MG_426) + ribosomal protein L19 (MG_444) + ribosomal protein L34 (MG_466) + ribosomal protein L33 type 2 (MG_473); located in c
- 2 L-Cysteine [c] => L-cysteinyl-L-cysteine [c] + water [c] (ProteinPolymerization_CYS)
   enzyme: Protein polymerization (Cys), encoded by 16S ribosomal rRNA (MGrrnA16S) + ribosomal protein S2 (MG_070) + ribosomal protein S12 (MG_087) + ribosomal protein S7 (MG_088) + ribosomal protein S6 (MG_090) + ribosomal protein S18 (MG_092) + ribosomal protein S10 (MG_150) + ribosomal protein S19 (MG_155) + ribosomal protein S3 (MG_157) + ribosomal protein S17 (MG_160) + ribosomal protein S14 (MG_164) + ribosomal protein S8 (MG_165) + ribosomal protein S5 (MG_168) + ribosomal protein S13 (MG_175) + MG_176 + ribosomal protein S4 (MG_311) + ribosomal protein S9 (MG_417) + ribosomal protein S15 (MG_424) + ribosomal protein S16 (MG_446) + 30S ribosomal protein S21 (MG_481) + ribosomal protein S20 (MG_522) + 23S ribosomal rRNA (MGrrnA23S) + 5S ribosomal rRNA (MGrrnA5S) + ribosomal protein L11 (MG_081) + ribosomal protein L1 (MG_082) + ribosomal protein L9 (MG_093) + ribosomal protein L3 (MG_151) + ribosomal protein L4/L1 family (MG_152) + ribosomal protein L23 (MG_153) + ribosomal protein L2 (MG_154) + ribosomal protein L22 (MG_156) + ribosomal protein L16 (MG_158) + ribosomal protein L29 (MG_159) + ribosomal protein L14 (MG_161) + ribosomal protein L24 (MG_162) + ribosomal protein L5 (MG_163) + ribosomal protein L6 (MG_166) + ribosomal protein L18 (MG_167) + ribosomal protein L15 (MG_169) + ribosomal protein L36 (MG_174) + ribosomal protein L17 (MG_178) + ribosomal protein L35 (MG_197) + ribosomal protein L20 (MG_198) + ribosomal protein L21 (MG_232) + ribosomal protein L27 (MG_234) + ribosomal protein L31 (MG_257) + ribosomal protein L33 (MG_325) + ribosomal protein L10 (MG_361) + ribosomal protein L7/L12 (MG_362) + ribosomal protein L32 (MG_363) + ribosomal protein L13 (MG_418) + ribosomal protein L28 (MG_426) + ribosomal protein L19 (MG_444) + ribosomal protein L34 (MG_466) + ribosomal protein L33 type 2 (MG_473); located in c
- 2 L-glutamine [c] => L-glutaminyl-L-glutamine [c] + water [c] (ProteinPolymerization_GLN)
   enzyme: Protein polymerization (Gln), encoded by 16S ribosomal rRNA (MGrrnA16S) + ribosomal protein S2 (MG_070) + ribosomal protein S12 (MG_087) + ribosomal protein S7 (MG_088) + ribosomal protein S6 (MG_090) + ribosomal protein S18 (MG_092) + ribosomal protein S10 (MG_150) + ribosomal protein S19 (MG_155) + ribosomal protein S3 (MG_157) + ribosomal protein S17 (MG_160) + ribosomal protein S14 (MG_164) + ribosomal protein S8 (MG_165) + ribosomal protein S5 (MG_168) + ribosomal protein S13 (MG_175) + MG_176 + ribosomal protein S4 (MG_311) + ribosomal protein S9 (MG_417) + ribosomal protein S15 (MG_424) + ribosomal protein S16 (MG_446) + 30S ribosomal protein S21 (MG_481) + ribosomal protein S20 (MG_522) + 23S ribosomal rRNA (MGrrnA23S) + 5S ribosomal rRNA (MGrrnA5S) + ribosomal protein L11 (MG_081) + ribosomal protein L1 (MG_082) + ribosomal protein L9 (MG_093) + ribosomal protein L3 (MG_151) + ribosomal protein L4/L1 family (MG_152) + ribosomal protein L23 (MG_153) + ribosomal protein L2 (MG_154) + ribosomal protein L22 (MG_156) + ribosomal protein L16 (MG_158) + ribosomal protein L29 (MG_159) + ribosomal protein L14 (MG_161) + ribosomal protein L24 (MG_162) + ribosomal protein L5 (MG_163) + ribosomal protein L6 (MG_166) + ribosomal protein L18 (MG_167) + ribosomal protein L15 (MG_169) + ribosomal protein L36 (MG_174) + ribosomal protein L17 (MG_178) + ribosomal protein L35 (MG_197) + ribosomal protein L20 (MG_198) + ribosomal protein L21 (MG_232) + ribosomal protein L27 (MG_234) + ribosomal protein L31 (MG_257) + ribosomal protein L33 (MG_325) + ribosomal protein L10 (MG_361) + ribosomal protein L7/L12 (MG_362) + ribosomal protein L32 (MG_363) + ribosomal protein L13 (MG_418) + ribosomal protein L28 (MG_426) + ribosomal protein L19 (MG_444) + ribosomal protein L34 (MG_466) + ribosomal protein L33 type 2 (MG_473); located in c
- 2 L-Glutamate [c] => L-glutamyl-L-glutamic acid [c] + water [c] (ProteinPolymerization_GLU)
   enzyme: Protein polymerization (Glu), encoded by 16S ribosomal rRNA (MGrrnA16S) + ribosomal protein S2 (MG_070) + ribosomal protein S12 (MG_087) + ribosomal protein S7 (MG_088) + ribosomal protein S6 (MG_090) + ribosomal protein S18 (MG_092) + ribosomal protein S10 (MG_150) + ribosomal protein S19 (MG_155) + ribosomal protein S3 (MG_157) + ribosomal protein S17 (MG_160) + ribosomal protein S14 (MG_164) + ribosomal protein S8 (MG_165) + ribosomal protein S5 (MG_168) + ribosomal protein S13 (MG_175) + MG_176 + ribosomal protein S4 (MG_311) + ribosomal protein S9 (MG_417) + ribosomal protein S15 (MG_424) + ribosomal protein S16 (MG_446) + 30S ribosomal protein S21 (MG_481) + ribosomal protein S20 (MG_522) + 23S ribosomal rRNA (MGrrnA23S) + 5S ribosomal rRNA (MGrrnA5S) + ribosomal protein L11 (MG_081) + ribosomal protein L1 (MG_082) + ribosomal protein L9 (MG_093) + ribosomal protein L3 (MG_151) + ribosomal protein L4/L1 family (MG_152) + ribosomal protein L23 (MG_153) + ribosomal protein L2 (MG_154) + ribosomal protein L22 (MG_156) + ribosomal protein L16 (MG_158) + ribosomal protein L29 (MG_159) + ribosomal protein L14 (MG_161) + ribosomal protein L24 (MG_162) + ribosomal protein L5 (MG_163) + ribosomal protein L6 (MG_166) + ribosomal protein L18 (MG_167) + ribosomal protein L15 (MG_169) + ribosomal protein L36 (MG_174) + ribosomal protein L17 (MG_178) + ribosomal protein L35 (MG_197) + ribosomal protein L20 (MG_198) + ribosomal protein L21 (MG_232) + ribosomal protein L27 (MG_234) + ribosomal protein L31 (MG_257) + ribosomal protein L33 (MG_325) + ribosomal protein L10 (MG_361) + ribosomal protein L7/L12 (MG_362) + ribosomal protein L32 (MG_363) + ribosomal protein L13 (MG_418) + ribosomal protein L28 (MG_426) + ribosomal protein L19 (MG_444) + ribosomal protein L34 (MG_466) + ribosomal protein L33 type 2 (MG_473); located in c
- 2 glycine [c] => L-glycyl-L-glycine [c] + water [c] (ProteinPolymerization_GLY)
   enzyme: Protein polymerization (Gly), encoded by 16S ribosomal rRNA (MGrrnA16S) + ribosomal protein S2 (MG_070) + ribosomal protein S12 (MG_087) + ribosomal protein S7 (MG_088) + ribosomal protein S6 (MG_090) + ribosomal protein S18 (MG_092) + ribosomal protein S10 (MG_150) + ribosomal protein S19 (MG_155) + ribosomal protein S3 (MG_157) + ribosomal protein S17 (MG_160) + ribosomal protein S14 (MG_164) + ribosomal protein S8 (MG_165) + ribosomal protein S5 (MG_168) + ribosomal protein S13 (MG_175) + MG_176 + ribosomal protein S4 (MG_311) + ribosomal protein S9 (MG_417) + ribosomal protein S15 (MG_424) + ribosomal protein S16 (MG_446) + 30S ribosomal protein S21 (MG_481) + ribosomal protein S20 (MG_522) + 23S ribosomal rRNA (MGrrnA23S) + 5S ribosomal rRNA (MGrrnA5S) + ribosomal protein L11 (MG_081) + ribosomal protein L1 (MG_082) + ribosomal protein L9 (MG_093) + ribosomal protein L3 (MG_151) + ribosomal protein L4/L1 family (MG_152) + ribosomal protein L23 (MG_153) + ribosomal protein L2 (MG_154) + ribosomal protein L22 (MG_156) + ribosomal protein L16 (MG_158) + ribosomal protein L29 (MG_159) + ribosomal protein L14 (MG_161) + ribosomal protein L24 (MG_162) + ribosomal protein L5 (MG_163) + ribosomal protein L6 (MG_166) + ribosomal protein L18 (MG_167) + ribosomal protein L15 (MG_169) + ribosomal protein L36 (MG_174) + ribosomal protein L17 (MG_178) + ribosomal protein L35 (MG_197) + ribosomal protein L20 (MG_198) + ribosomal protein L21 (MG_232) + ribosomal protein L27 (MG_234) + ribosomal protein L31 (MG_257) + ribosomal protein L33 (MG_325) + ribosomal protein L10 (MG_361) + ribosomal protein L7/L12 (MG_362) + ribosomal protein L32 (MG_363) + ribosomal protein L13 (MG_418) + ribosomal protein L28 (MG_426) + ribosomal protein L19 (MG_444) + ribosomal protein L34 (MG_466) + ribosomal protein L33 type 2 (MG_473); located in c
